Organism: Drosophila melanogaster (Fruit fly)

Sub-pathway: FMN from riboflavin (ATP route)
Step 1 of 1: Putative riboflavin kinase, gene Rfk, UniProt O76206, EC 2.7.1.26
  riboflavin + ATP = FMN + ADP + H(+) [RHEA:14357]
  Cofactors: Zn(2+), Mg(2+)
  Location: Cytoplasm

Pathway: FMN biosynthesis (cofactor biosynthesis) in Drosophila melanogaster (Fruit fly).
